Predicted activity within the GH signal transduction pathways based on baseline gene expression
GH deficiency status combined with GH receptor polymorphism affects response to GH in children. Armand Valsesia, et al. Eur J Endocrinol. 2015 Dec;173(6):777-789. PMC4623334, F5

Predicted activity within the GH signal transduction pathways based on baseline gene expression. Each panel shows the signalling molecules in the GH pathways. The predicted level of expression (Orange, increased; Blue, decreased) of each of these molecules for each of the four GHRd3/GH status groups (FL-GHR-Severe GHD (38 genes), FL GHR-Mild GHD (64 genes), GHRd3-Mild GHD (48 genes), GHRd3-Severe GHD (20 genes)) is shown. The predicted levels of expression in the GH pathway are derived from the impact of the levels of baseline gene expression in each of the four states and their direct network interactions with the GH pathway. First year height velocity (cm/year) in each of the four states is shown in the left margin of each panel. The predicted action on the GH pathway molecules was determined using Molecular Activity Prediction (MAP) tool in IPA (see Legend below). The principal difference between GH deficient states for those with full-length GHR (top two panels) is that those with severe GHD are predicted to have an activated STAT5 pathway in the basal state. For carriage of GHRd3 (lower two panels), those with severe GHD are predicted to have inhibition in the ERK pathway in the basal state. When comparing between genotypes for both severe and mild GHD, those carrying GHRd3 have active STAT 1 and 3 pathways compared to inhibition for those with full-length GHR.
